Curated chemical-gene interactions, Comparative Toxicogenomics Database
Organism: Homo sapiens

Interactions in context:
- ABCB1 protein affects the transport of the compound (PMID 39041788)
- ABCC4 protein affects the transport of the compound (PMID 39041788)

Compound: N-acetyl-L-arginine (MeSH C000015)
